Reaction: S-adenosyl-L-homocysteine (MNXM1102167) + N1-methyladenine645 in 25S rRNA (MNXM149126) + H(+) (MNXM1) = S-adenosyl-L-methionine (MNXM1363767) + adenine645 in 25S rRNA (MNXM148861)
Mass and charge balanced.

The same reaction in each source database:
- MetaCyc: S-adenosyl-L-methionine + adenine645 in 25S rRNA => N1-methyladenine645 in 25S rRNA + S-adenosyl-L-homocysteine + H+

Names: 25S rRNA (adenine(645)-N(1))-methyltransferase
EC numbers: 2.1.1.287 (25S rRNA (adenine(645)-N(1))-methyltransferase)
Source identifiers: MetaCyc RXN-14550
MetaNetX MNXR118760
